Candidate Homo sapiens genes, from OCR of the figure and alias matching: TRAF2, MYD88, TRAF6, IRAK4, IRAK1, RELB, CYLD, BCL10, TAB2, TAB3, MALT1, PDLIM2, TRADD, ZFP91, RIPK1, SPATA2, OTULIN

Caption: Major receptor-mediated activation mechanisms of NF-κB signaling: Stimulation of TLR/IL-1R, TCR, and TNFR activates the canonical NF-κB pathway through the recruitment of adaptor proteins such as MyD88, TRADD, CARMA1, and TRAF family members, leading to activation of the TAK1-TAB complex and subsequent phosphorylation of the IKK complex (IKKα, IKKβ, and NEMO/IKKγ). This results in phosphorylation and degradation of IκBα, releasing the p50/p65 (RelA) heterodimer to translocate into the nucleus and induce transcription of NF-κB-responsive genes. In contrast, receptors such as RANK primarily activate the non-canonical NF-κB pathway, where stabilization of NIK leads to IKKα-mediated processing of p100 into p52, forming the p52/RelB transcriptional complex. Negative regulatory proteins, including A20, CYLD, and LUBAC, modulate both pathways to maintain signaling balance. The green balls represents the phosphorylation and the blue balls represents ubiquitination
Paper: The dual facets of MiRNA in modulating NF-κB in breast cancer. Mukesh Kumar Manickasamy, et al. Cancer Cell Int. 2026;26(NA). PMC12866160, F2
Pathway figure: Dual facets of MiRNA in modulating NFKB in breast cancer
